# Phosphatidylserine synthase 2 (PTDSS2, UniProt Q9BVG9)

Organism: Homo sapiens
EC: 2.7.8.29

## Reactions catalysed
PE(16:0/16:0) => PS(16:0/16:0)

## Function
Catalyzes a base-exchange reaction in which the polar head group of phosphatidylethanolamine (PE) or phosphatidylcholine (PC) is replaced by L-serine. PTDSS2 is specific for phosphatatidylethanolamine and does not act on phosphatidylcholine.